Automatic matches of the figure's words to Homo sapiens gene names (unchecked): IL16, PIGS, TLR3, TLR5, TLR6, TLR9, TLR8

Caption: The effect of adding stems and leaves of Panax notoginseng on the TLR signaling pathway in the hepatic tissue of Duzang pigs. Note: blue arrows indicate down-regulated mRNA levels and red arrows indicate up-regulated mRNA levels
Paper: Effects of Stems and Leaves of Panax notoginseng on mRNA Expression of TLR Signaling Pathway in Hepatic Tissue of Duzang Pigs. Na Zhang, et al. Genes (Basel). 2025 Jul;16(7). PMC12294736, F7
Pathway figure: Effect of adding stems and leaves of Panax notoginseng on the TLR signaling pathway in the hepatic tissue of Duzang pigs
